Automatic matches of the figure's words to Homo sapiens gene names (unchecked): PIK3CA, PIK3CD, PIK3CG, CCND1, PIK3R4, AKT2, PIK3CB, PIK3R5, PIK3R6, SRC, AKT1, PIK3R3, AKT3

Caption: Schematic illustration of Src-mediated signaling pathway leading to RPTC proliferation. Src is activated in response of the bath serum containing a variety of growth factors (GF). Src-dependent activation of the PI3K/Akt pathway is required for upregulation of cyclin D1, whereas PI3K/Akt-independent pathway is associated with downregulation of p27 and p57.
Paper: Src regulates cell cycle protein expression and renal epithelial cell proliferation via PI3K/Akt signaling-dependent and -independent mechanisms. Jingping Xing, et al. Am J Physiol Renal Physiol. 2008 Jul;295(1):F145-F152. PMC2494517, F9
Pathway figure: Src-mediated signaling pathway leading to RPTC proliferation
